Drug: Glaze, pharmaceutical (NF)
KEGG drug D04319

[Efficacy]
* Pharmaceutic aid (tablet coating)

[Cross-references]
* PubChem: 47206246
